CUBN deficiency
KEGG variant 8029v1, Homo sapiens
Type: Loss of function
Gene: CUBN  cubilin

## Variations
mutations; OmimVar: 602997

## Networks
Cobalamin transport and metabolism (nt06538)

## Diseases
Vitamin B12 deficiency anaemia (H01277)

## References
Aminoff M et al. Mutations in CUBN, encoding the intrinsic factor-vitamin B12 receptor, cubilin, cause hereditary megaloblastic anaemia 1. Nat Genet 21:309-13 (1999) PMID:10080186
